EC 3.5.4.30, dCTP deaminase (dUMP-forming) (SABIO-RK enzyme)
Other names: dCTP aminohydrolase (dUMP-forming)
Class: Hydrolases > Acting on carbon-nitrogen bonds, other than peptide bonds > In cyclic amidines

Reactions measured:
- 2 H2O + dCTP <-> Diphosphate + NH3 + dUMP